Possible Homo sapiens genes, matched automatically to the figure's text: BAX, AKT1, AKT2, AKT3, PIK3CA, PIK3CB, PIK3CD, PIK3CG, PIK3R3, PIK3R4, PIK3R5, PIK3R6, PIK3R1, PIK3R2, BCL2, IGF1

Caption: . Di-(2-ethylhexyl) phthalate (DEHP) induce apoptosis of cerebellar granule cells (CGCs). The apoptosis induced by DEHP is associated with inhibition of the PI3K/AKT signaling pathway. Insulin-like growth factor (IGF) 1 may partially protect CGCs from apoptosis and LY294002 aggravated the apoptosis induced by DEHP.
Paper: Developmental Exposure to Di-(2-ethylhexyl) Phthalate Induces Cerebellar Granule Cell Apoptosis via the PI3K/AKT Signaling Pathway. Yuanyuan Fu, et al. Exp Neurobiol. 2018 Dec;27(6):472-488. PMC6318557, F11
Pathway figure: Developmental Exposure to Di-(2-ethylhexyl) Phthalate Induces Cerebellar Granule Cell Apoptosis via the PI3K/AKT Signaling Pathway
